MNXR100161: Beta-glucuronidase, lysosomal

Reaction: D-glucuronate (MNXM1105765) + Chondroitin sulfate E (GalNAc4,6diS-GlcA), degradation product 4 (MNXM8411) = Chondroitin sulfate E (GalNAc4,6diS-GlcA), degradation product 3 (MNXM8410) + H2O (WATER)
Not balanced or not checked.

The same reaction in each source database:
- BiGG GLCAASE7ly (Beta-glucuronidase, lysosomal): Chondroitin sulfate E (GalNAc4,6diS-GlcA), degradation product 4 + D-Glucuronate = Chondroitin sulfate E (GalNAc4,6diS-GlcA), degradation product 3 + H2O H2O
